Pathway figure: Transcriptional and posttranslational regulation of CONSTANS (CO) CO acts as the core regulator of the photoperiod response pathway to integrate external and internal signals into the photoperiodic flowering pathway
Paper: More than flowering: CONSTANS plays multifaceted roles in plant development and stress responses. Bin Yu, et al. J Integr Plant Biol. 2024 Oct 28;67(3). PMC11951404, F1
Automatic matches of the figure's words to Homo sapiens gene names (unchecked): CCA1, COP1, CRY2

Caption: Transcriptional and posttranslational regulation of CONSTANS (CO) CO acts as the core regulator of the photoperiod response pathway to integrate external and internal signals into the photoperiodic flowering pathway. The transcript (upper) and protein abundance (lower) of CO are precisely controlled by circadian clock proteins, photoreceptors, and other factors. CO transcription is repressed by CYCLING DOF FACTORs (CDFs). This process is induced by CIRCADIAN CLOCK ASSOCIATED 1 (CCA1) and LATE ELONGATED HYPOCOTYL (LHY) but inhibited by PSEUDO‐RESPONSE REGULATORs (PRRs) and the FLAVIN‐BINDING, KELCH REPEAT, F‐BOX 1–GIGANTEA (FKF1‐GI) complex. PRRs also suppress the transcription of CCA1 and LHY. When the inhibition of CO transcription by CDFs is relieved, the CO transcriptional activators FLOWERING BHLHs (FBHs) obtain access to the its promoter. The chromatin‐remodeling factor JUMANJI 28 (JMJ28) is recruited by FBHs to activate CO transcription. Class II TEOSINTE BRANCHED 1/CYCLOIDEA/PROLIFERATING CELL NUCLEAR ANTIGEN FACTORs (TCPs) also activate CO transcription in a GI‐dependent manner. CO protein stability is regulated by intricate mechanisms. In the dark, the E3 ubiquitin ligase complex comprising CONSTITUTIVE PHOTOMORPHOGENIC 1 (COP1) and SUPPRESSOR OF PHYA‐105s (SPAs) directly binds to and degrades CO. SHAGGY‐like kinase 12 (SK12)‐dependent phosphorylation of CO directs this protein toward the ubiquitination degradation pathway, whereas FK506‐binding protein (FKBP12) suppresses the degradation of phosphorylated CO. Under red light, HIGH EXPRESSION OF OSMOTICALLY RESPONSIVE GENES 1 (HOS1) ubiquitinates CO. The red‐light photoreceptor PHYTOCHROME B (phyB) functions in the degradation of CO, while PHYTOCHROME‐DEPENDENT LATE‐FLOWERING (PHL) represses its function. The far‐red‐light photoreceptor PHYTOCHROME A (phyA) enhances the stability of CO. The circadian clock component EARLY FLOWERING 3 (ELF3) degrades CO. Blue‐light photoreceptors, including CRYPTOCHROMES (CRYs) and FKF1, stabilize CO, whereas ZEITLUPE (ZTL) degrades this protein. The circadian clock components PRRs stabilize CO. The green and blue lines illustrate CO mRNA and protein levels, respectively, in wild‐type plants under different photoperiod conditions
